# Transcription-coupled NER
KEGG network element N01430, Homo sapiens
Type: Reference

Definition
(POLR2+UVSSA) == (ERCC6+ERCC8+CRL4) -> (POLR2+UVSSA+ERCC6+ERCC8+CRL4) == (ERCC3+ERCC2) == (GTF2H) == (CAK)

Steps
1) (POLR2+UVSSA) (POLR2A+POLR2B+POLR2C+POLR2D+POLR2E+POLR2F+POLR2G+POLR2H+POLR2I+POLR2J+POLR2J2+POLR2J3+POLR2K+POLR2L+POLR2M+UVSSA) forms a complex with (ERCC6+ERCC8+CRL4) (ERCC6+ERCC8+RBX1+CUL4A+DDB1).
2) (ERCC6+ERCC8+CRL4) leads to (POLR2+UVSSA+ERCC6+ERCC8+CRL4) (POLR2A+POLR2B+POLR2C+POLR2D+POLR2E+POLR2F+POLR2G+POLR2H+POLR2I+POLR2J+POLR2J2+POLR2J3+POLR2K+POLR2L+POLR2M+UVSSA+ERCC6+ERCC8+RBX1+CUL4A+DDB1).
3) (POLR2+UVSSA+ERCC6+ERCC8+CRL4) forms a complex with (ERCC3+ERCC2).
4) (ERCC3+ERCC2) forms a complex with (GTF2H) (GTF2H1+GTF2H2+GTF2H3+GTF2H4+GTF2H5).
5) (GTF2H) forms a complex with (CAK) (CDK7+CCNH+MNAT1).

Genes
POLR2A; RNA polymerase II subunit A (GeneID 5430)
POLR2B; RNA polymerase II subunit B (GeneID 5431)
POLR2C; RNA polymerase II subunit C (GeneID 5432)
POLR2D; RNA polymerase II subunit D (GeneID 5433)
POLR2E; RNA polymerase II, I and III subunit E (GeneID 5434)
POLR2F; RNA polymerase II, I and III subunit F (GeneID 5435)
POLR2G; RNA polymerase II subunit G (GeneID 5436)
POLR2H; RNA polymerase II, I and III subunit H (GeneID 5437)
POLR2I; RNA polymerase II subunit I (GeneID 5438)
POLR2J; RNA polymerase II subunit J (GeneID 5439)
POLR2J2; RNA polymerase II subunit J2 (GeneID 246721)
POLR2J3; RNA polymerase II subunit J3 (GeneID 548644)
POLR2K; RNA polymerase II, I and III subunit K (GeneID 5440)
POLR2L; RNA polymerase II, I and III subunit L (GeneID 5441)
POLR2M; RNA polymerase II subunit M (GeneID 81488)
UVSSA; UV stimulated scaffold protein A (GeneID 57654)
ERCC6; ERCC excision repair 6, chromatin remodeling factor (GeneID 2074)
ERCC8; ERCC excision repair 8, CSA ubiquitin ligase complex subunit (GeneID 1161)
RBX1; ring-box 1 (GeneID 9978)
CUL4A; cullin 4A (GeneID 8451)
DDB1; damage specific DNA binding protein 1 (GeneID 1642)
ERCC3; ERCC excision repair 3, TFIIH core complex helicase subunit (GeneID 2071)
ERCC2; ERCC excision repair 2, TFIIH core complex helicase subunit (GeneID 2068)
GTF2H1; general transcription factor IIH subunit 1 (GeneID 2965)
GTF2H2; general transcription factor IIH subunit 2 (GeneID 2966)
GTF2H3; general transcription factor IIH subunit 3 (GeneID 2967)
GTF2H4; general transcription factor IIH subunit 4 (GeneID 2968)
GTF2H5; general transcription factor IIH subunit 5 (GeneID 404672)
CDK7; cyclin dependent kinase 7 (GeneID 1022)
CCNH; cyclin H (GeneID 902)
MNAT1; MNAT1 component of CDK activating kinase (GeneID 4331)

Network maps
Nucleotide excision repair (nt06502)

Pathways
Nucleotide excision repair (hsa03420)

References
Nakazawa Y et al. Ubiquitination of DNA Damage-Stalled RNAPII Promotes Transcription-Coupled Repair. Cell 180:1228-1244.e24 (2020) doi:10.1016/j.cell.2020.02.010
Krasikova Y et al. Nucleotide Excision Repair: From Molecular Defects to Neurological Abnormalities. Int J Mol Sci 22:6220 (2021) doi:10.3390/ijms22126220
